GP5: innate immunity interactions
Curated in InnateDB. Organism: Homo sapiens.

KDM4A interacts with GP5 (transcriptional regulation; GP5 dna). chromatin immunoprecipitation array, epithelial cell, osteosarcoma cell line, PMID 23168260